MNXR122723: RXN-9231.c

Reaction: CO2 (MNXM13) + 2-all-trans-decaprenylphenol (MNXM9810) = H(+) (MNXM1) + 4-hydroxy-3-(all-trans-decaprenyl)benzoate (MNXM733937)
Mass and charge balanced.
EC numbers: 4.1.1.-; 4.1.1.98 (4-hydroxy-3-polyprenylbenzoate decarboxylase)

The same reaction in each source database:
- MetaCyc RXN-9231: H+ + 4-hydroxy-3-decaprenylbenzoate => 2-decaprenylphenol + CO2
- Rhea 44580: 4-hydroxy-3-(all-trans-decaprenyl)benzoate + H(+) = 2-all-trans-decaprenylphenol + CO2
- ModelSEED rxn25461 (RXN-9231.c): H+ + 3-decaprenyl-4-hydroxybenzoate = CO2 + 2-decaprenylphenol
